Cobalamin regulon
Sulfitobacter sp. EE-36, RegPrecise 3

Biological process: Cobalamin biosynthesis
Effector: Adenosylcobalamin
Regulator family: RF00174
Regulog: Cobalamin - Rhodobacterales
Regulator type: RNA regulatory element
Size: 13 genes in 4 operons
Method: comparative genomics reconstruction; positions are relative to the first gene's start codon

Regulated operons:
- cfrX-cobW-cobN-cobG-cbiC-cbiL-cbiH. Element: AATGCAGGGCGTATG... at -311 (score 88.9). Genes: cfrX (EE36_05358): Predicted metal-binding protein; cobW (EE36_05363): CobW GTPase involved in cobalt insertion for B12 biosynthesis; cobN (EE36_05368): CobN component of cobalt chelatase involved in B12 biosynthesis; cobG (EE36_05373): Cobalamin biosynthesis protein CobG; cbiC (EE36_05378): Cobalt-precorrin-8x methylmutase (EC 5.4.1.2); cbiL (EE36_05383): Cobalt-precorrin-2 C20-methyltransferase (EC 2.1.1.130); cbiH (EE36_05388): Cobalt-precorrin-3b C17-methyltransferase.
- bluB. Element: GCCCAATGGCCGGGT... at -227 (score 104.6). Genes: bluB (EE36_10479): Cobalamin biosynthesis protein BluB @ 5,6-dimethylbenzimidazole synthase, flavin destructase family.
- btuF-btuC-btuD. Element: CTGTCATCGAAACCG... at -344 (score 118.9). Genes: btuF (EE36_12323): ABC transporter (iron.B12.siderophore.hemin) , periplasmic substrate-binding component; btuC (EE36_12318): ABC transporter (iron.B12.siderophore.hemin) , permease component; btuD (EE36_12313): ABC transporter (iron.B12.siderophore.hemin) , ATP-binding component.
- cbtC-cobF. Element: GACCACCTATTCCGG... at -288 (score 110.7). Genes: cbtC (EE36_05423): Predicted cobalt transporter CbtC; cobF (EE36_05428): Precorrin-6A synthase (EC 2.1.1.152).
